EC 1.2.4.4, 3-methyl-2-oxobutanoate dehydrogenase (2-methylpropanoyl-transferring) (SABIO-RK enzyme)
Other names: 3-methyl-2-oxobutanoate:[dihydrolipoyllysine-residue (2-methylpropanoyl)transferase]-lipoyllysine 2-oxidoreductase (decarboxylating, acceptor-2-methylpropanoylating); 2-oxoisocaproate dehydrogenase; 2-oxoisovalerate (lipoate) dehydrogenase; 3-methyl-2-oxobutanoate dehydrogenase (lipoamide); 3-methyl-2-oxobutanoate:lipoamide oxidoreductase (decarboxylating and acceptor-2-methylpropanoylating); alpha-keto-alpha-methylvalerate dehydrogenase; alpha-ketoisocaproate dehydrogenase; alpha-ketoisocaproic dehydrogenase; alpha-ketoisocaproic-alpha-keto-alpha-methylvaleric dehydrogenase; alpha-ketoisovalerate dehydrogenase; alpha-oxoisocaproate dehydrogenase; BCKDH; BCOAD; branched chain keto acid dehydrogenase; branched-chain (-2-oxoacid) dehydrogenase (BCD); branched-chain 2-keto acid dehydrogenase; branched-chain 2-oxo acid dehydrogenase; branched-chain alpha-keto acid dehydrogenase; branched-chain alpha-oxo acid dehydrogenase; branched-chain keto acid dehydrogenase; branched-chain ketoacid dehydrogenase; dehydrogenase, 2-oxoisovalerate (lipoate); dehydrogenase, branched chain alpha-keto acid
Class: Oxidoreductases > Acting on the aldehyde or oxo group of donors > With a disulfide as acceptor

Reactions measured:
- NAD+ + Coenzyme A + alpha-Ketovaline <-> NADH + H+ + CO2 + 2-Methylpropanoyl-CoA
- Lipoamide + alpha-Ketovaline <-> CO2 + S-(2-Methylpropanoyl)-dihydrolipoamide
- Lipoamide + 4-Methyl-2-oxopentanoate <-> CO2 + S-(3-Methylbutanoyl)-dihydrolipoamide
- Lipoamide + 3-Methyl-2-oxopentanoate <-> CO2 + S-(2-Methylbutanoyl)-dihydrolipoamide
- H2O + alpha-Ketovaline + Acceptor <-> H+ + CO2 + Isobutanoate + Reduced acceptor
- NAD+ + Coenzyme A + 4-Methyl-2-oxopentanoate <-> NADH + H+ + CO2 + 3-Methylbutanoyl-CoA